SLCO3A1: pathway-derived functional interactions
Reactome functional interaction network. Organism: Homo sapiens.

- SLCO3A1 acts on [catalysis] AVP.